DYM (dymeclin)
Signalling relations curated in SPIKE. Organism: Homo sapiens.

Interacts with: ACO2 (IP) [PMID 16713569]